Type: protein
Organism: Homo sapiens

Curated causal relations that act on it:
1. CALM1 (Calmodulin-1) up-regulates [this protein] by binding.
  Evidence (PMID 10770941; Homo sapiens): The binding of Ca2+/CaM to CaM-KK is absolutely required for its activation and efficient phosphorylation of target protein kinases
2. CALM2 (Calmodulin-2) up-regulates [this protein] by binding.
  Evidence (PMID 10770941; Homo sapiens): The binding of Ca2+/CaM to CaM-KK is absolutely required for its activation and efficient phosphorylation of target protein kinases
3. CALM3 (Calmodulin-3) up-regulates [this protein] by binding.
  Evidence (PMID 10770941; Homo sapiens): The binding of Ca2+/CaM to CaM-KK is absolutely required for its activation and efficient phosphorylation of target protein kinases
4. PRKACA (cAMP-dependent protein kinase catalytic subunit alpha) down-regulates the activity of [this protein] by phosphorylation at Thr108 (SPRAWRRPtIESHHVAI).
  Evidence (PMID 10187789; Rattus norvegicus): In vitro, CaMKK is phosphorylated by PKA and this is associated with inhibition of enzyme activity. The major site of phosphorylation is threonine 108, although additional sites are phosphorylated with lower efficiency.

Regulated entity: CAMKK1
Identifier: Q8N5S9
Protein name: Calcium/calmodulin-dependent protein kinase kinase 1